Caption: Analysis Pipeline. Step1: Signature Generation: Initially, each GSE dataset is processed with Limma R package to find differentially expressed genes (DEGs). This is done for each stage of AD separately; Braak stage I-II (incipient), Braak stage III-IV (moderate), Braak stage V-VI (severe). Step 2: Drug repurposing: The generated lists of over- (top 150) and under-expressed genes (top 150) are used as input in the four drug repurposing tools. Top 50 drugs were selected from each tool from each dataset. Step 3: Drug Re-ranking: A three-branch approach is then followed: the network-based approach, which ranks drugs based on a normalized CT score (see Methods), the CoDRes (Composite Drug Reranking Scoring) re-ranking of candidate repurposed drugs and the drug permeability through the BBB using the tool LightBBB. Top 10 drugs per stage (incipient, moderate and severe) were selected, comprising a group of 26 drugs. Step 4: Structural clustering and target identification: hierarchical clustering of the 26 candidate repurposed drugs was performed. Moreover, the current status of candidate repurposed drugs in clinical trials was recorder. Finally, drug targets of our elite candidate repurposed drugs were detected. Step 5: Functional analysis: Pathway analysis of drug targets of our elite candidate repurposed drugs as well as pathway analysis of top-curated genes of AD from DisGeNET was performed to detect pathways that are strongly connected to the disease.
Paper: Network-based stage-specific drug repurposing for Alzheimer’s disease. Kyriaki Savva, et al. Comput Struct Biotechnol J. 2022;20:1427-1438. PMC8957022, F2
Pathway figure: Network-based stage-specific drug repurposing for Alzheimer’s disease
